RFX1 (regulatory factor X, 1 (influences HLA class II expression))
Signalling relations curated in SPIKE. Organism: Homo sapiens.

- Interacts with: ADD1 [PMID 16289097]; NFIX [PMID 12624117]; MAGED1 (IP) [PMID 16713569]; TADA3 (IP) [PMID 16169070]; SMAD4 (Y2H) [PMID 15231748]; SMAD9 (Y2H) [PMID 15231748]; SMAD1 (Y2H) [PMID 15231748]; NFIC [PMID 12624117]; HDAC1 (Y2H) [PMID 17145710]